Relations of Homo sapiens NPHS1 in NCI Pathway Interaction Database, through Pathway Commons
These relations were computed from reaction records, so a cited paper may support only one of the underlying steps.

NPHS1 catalyses a step that follows the step catalysed by PIP5K1A [PMID 1708307, 8125934, 8316840, 8632828, 8903320, 9115251 and 15 more]; PIP5K1B [PMID 1708307, 8125934, 8316840, 8632828, 8903320, 9115251 and 20 more]; PIP5K1C [PMID 1708307, 8125934, 8316840, 8632828, 8903320, 9115251 and 20 more].